Caption: TBB as from flux analysis through Mevalonate Pathway (left) and expression analysis of Non mevalonate pathway (right).
Paper: Proteomics-based metabolic modeling and characterization of the cellulolytic bacterium Thermobifida fusca. Niti Vanee, et al. BMC Syst Biol. 2014;8:86-86. PMC4236713, F7
Pathway figure: TBB as from flux analysis through Mevalonate Pathway (left) and expression analysis of Non mevalonate pathway (right)
